TCA17 (SGD:S000000774)
GO-CAM causal activity model. Organism: Saccharomyces cerevisiae S288C.

Annotated activities:
- TCA17 acts in early endosome to Golgi transport [mutant phenotype: PMID 19220810]
- TCA17 has no recorded molecular function [no data found: GO_REF:0000015]
- TCA17 acts in protein-containing complex assembly (output TRAPPII protein complex) [mutant phenotype: PMID 21453443]
Other statements:
- TCA17 (located in Golgi apparatus) [direct assay: PMID 19220810]
- TCA17 (located in cytosol) [high throughput direct assay: PMID 26928762]
- TCA17 (part of TRAPPII protein complex) [direct assay: PMID 21453443]